rutR
Escherichia coli K-12 MG1655, RegulonDB 14.5

Location: 1074242-1074880, forward strand
Promoter sequences: the transcription start is the capital letter

Genes in order:
1. rutR (b1013): DNA-binding transcriptional regulator RutR

Transcription units:
- rutR, from promoter rutRp1 (sigma24), start -108 from rutR, sequence ttattaatctgttaacattacgttatctaaaatatctggtaaaaagtggactaaacggtcAaaacagttgcacataaaaca. Strong evidence, PMID 17919280.
- rutR, from promoter rutRp2 (sigma70), start -129 from rutR, sequence ccagtttttaaaaagttaatgttattaatctgttaacattacgttatctaaaatatctggTaaaaagtggactaaacggtc; repressed by RutR. Strong evidence, PMID 17919280.
